GGA3 (golgi-associated, gamma adaptin ear containing, ARF binding protein 3)
Signalling relations curated in SPIKE. Organism: Homo sapiens.

Interacts with: PACS1 (IP) [PMID 16977309]; RPS27A (Y2H) [PMID 15039775, 17145710]; TGOLN2 [PMID 16977309]; RABEP1 (Y2H) [PMID 12505986, 17145710]; RABGEF1 [PMID 12505986]; TSG101 (Y2H) [PMID 17145710]; MON2 (IP) [PMID 18418388]; RNF11 (Y2H) [PMID 15231748]; ARF1 (Y2H) [PMID 10747089]; HGS (Y2H) [PMID 15611048]; CLTC [PMID 11301005]; IGF2R (Y2H) [PMID 11387475]; M6PR (Y2H) [PMID 11387475]